# 5beta-Pregn-11-ene-3,20-dione
KEGG compound C15260

## Properties
Formula: C21H30O2
Exact mass: 314.2246
Mol weight: 314.4617

## Cross-references
PubChem: 17396257
ChEBI: 79762
NIKKAJI: J127.989K
